Konduru2020 - Genome-scale metabolic reconstruction and in silico analysis of rice leaf blight pathogen, Xanthomonas oryzae (BioModels MODEL1912100001): Valine, leucine and isoleucine degradation
Organism: Xanthomonas oryzae
14 reactions and 10 genes.

- H2O + L-Leucine + NAD+ <-> 4-Methyl-2-oxopentanoate + 2 H+ + NADH + Ammonia in the cytosol or cell or cytosol. LEUOR_DA (EC 1.4.1.9), encoded by XOO1883.
- 4-Methyl-2-oxopentanoate + CoA + NAD+ <-> 3-Methylbutanoyl-CoA + CO2 + NADH in the cytosol or cell or cytosol. OIVD4 (EC 1.2.1.25), no gene assigned.
- 3-Methylbutanoyl-CoA + FAD -> 3-Methylbut-2-enoyl-CoA + FADH2 in the cytosol or cell or cytosol. 3MBCOR (EC 1.3.8.4), encoded by XOO4379.
- Hydroxymethylglutaryl-CoA -> Acetoacetate + Acetyl-CoA in the cytosol or cell or cytosol. Hydroxymethylglutaryl-CoA lyase (EC 4.1.3.4), encoded by XOO2903.
- Acetoacetate + Succinyl-CoA <-> Acetoacetyl-CoA + Succinate in the cytosol or cell or cytosol. SUCOAT (EC 2.8.3.5), encoded by XOO0798 and XOO0799.
- H2O + NAD+ + L-Valine <-> 3-Methyl-2-oxobutanoate + H+ + NADH + Ammonium in the cytosol or cell or cytosol. VALOR_DA (EC 1.4.1.9), encoded by XOO1883.
- 3-Methyl-2-oxobutanoate + CoA + NAD+ -> CO2 + Isobutyryl-CoA + NADH in the cytosol or cell or cytosol. 2-oxoisovalerate dehydrogenase (acylating; 3-methyl-2-oxobutanoate) (EC 1.2.1.25), no gene assigned.
- FAD + Isobutyryl-CoA -> 2-Methylprop-2-enoyl-CoA + FADH2 in the cytosol or cell or cytosol. IBCOADH (EC 1.3.99.12), no gene assigned.
- H+ + Hydroxymethylglutaryl-CoA <-> 3-Methylglutaconyl-CoA + H2O in the cytosol or cell or cytosol. HMGCHL (EC 4.2.1.18), encoded by XOO2901.
- H2O + L-Isoleucine + NAD+ <-> (S)-3-Methyl-2-oxopentanoate + H+ + NADH + Ammonium in the cytosol or cell or cytosol. ILES_DA (EC 1.4.1.9), encoded by XOO1883.
- 3-Hydroxypropionyl-CoA + H2O -> 3-Hydroxypropanoate + CoA + H+ in the cytosol or cell or cytosol. HIBCD (EC 3.1.2.4), encoded by XOO1845.
- 2-Isopropylmaleate + H2O -> 3-Carboxy-2-hydroxy-4-methylpentanoate in the cytosol or cell or cytosol. 3-isopropylmalate dehydratase (EC 4.2.1.33), encoded by XOO0936 and XOO0937.
- (S)-3-Hydroxyisobutyryl-CoA + H2O -> (S)-3-Hydroxyisobutyrate + CoA + H+ in the cytosol or cell or cytosol. 3HIBCH (EC 3.1.2.4), encoded by XOO1845.
- (S)-3-Hydroxyisobutyrate + NAD+ <-> H+ + (S)-Methylmalonate semialdehyde + NADH in the cytosol or cell or cytosol. 3-hydroxyisobutyrate dehydrogenase (EC 1.1.1.31), encoded by XOO1846.

Genes: XOO0798, XOO0799, XOO1883, XOO2903, XOO2901, XOO1845, XOO0936, XOO0937, XOO4379, XOO1846